diallyl trisulfide (part 2 of 2)
Homo sapiens, Comparative Toxicogenomics Database, MeSH C042577

- Acetylcysteine inhibits the reaction [diallyl trisulfide results in increased apoptotic process], in U937 Cells (PMID 22578287)
- Acetylcysteine inhibits the reaction [[diallyl trisulfide results in increased susceptibility to TNFSF10 protein] which results in increased apoptotic process], in Neuroglia, Cell Line, Tumor (PMID 28571773)
- diallyl trisulfide promotes the reaction [Doxorubicin results in increased apoptotic process], in Bone and Bones, Cell Line, Tumor (PMID 24788927)
- diallyl trisulfide results in decreased apoptotic process, in Bone and Bones, Cell Line, Tumor (PMID 19550292)
- diallyl trisulfide results in increased apoptotic process, in Bone and Bones, Cell Line, Tumor (PMID 24788927)
- diallyl trisulfide results in increased apoptotic process, in Pancreas, Cell Line, Tumor (PMID 24415872)
- diallyl trisulfide results in increased apoptotic process, in Ovary, Cell Line, Tumor (PMID 24460275)
- diallyl trisulfide results in increased apoptotic process, in MCF-7 Cells (PMID 19823037, 23412769)
- diallyl trisulfide results in increased apoptotic process, in Breast, Cell Line, Tumor (PMID 23412769)
- diallyl trisulfide results in increased apoptotic process, in Lung, Cell Line, Tumor (PMID 22595511)
- diallyl trisulfide results in increased apoptotic process, in U937 Cells (PMID 22578287)
- diallyl trisulfide results in increased apoptotic process, in HL-60 Cells (PMID 22578287)
- diallyl trisulfide results in increased apoptotic process, in K562 Cells (PMID 22578287)
- diallyl trisulfide results in increased apoptotic process, in Blood, Cell Line, Tumor (PMID 22578287)
- diallyl trisulfide results in increased apoptotic process, in Skin, Cell Line, Tumor (PMID 20055834)
- diallyl trisulfide results in increased apoptotic process, in Breast, Epithelial Cells, Cell Line (PMID 19823037)
- diallyl trisulfide results in increased apoptotic process, in Synovial Membrane, Cell Line, Tumor (PMID 34995734)
- [diallyl trisulfide results in increased susceptibility to TNFSF10 protein] which results in increased apoptotic process, in Neuroglia, Cell Line, Tumor (PMID 28571773)
- SOD1 protein inhibits the reaction [diallyl trisulfide results in increased apoptotic process], in MCF-7 Cells (PMID 23412769)
- SOD1 protein inhibits the reaction [diallyl trisulfide results in increased apoptotic process], in Breast, Cell Line, Tumor (PMID 23412769)
- SOD2 protein inhibits the reaction [diallyl trisulfide results in increased apoptotic process], in MCF-7 Cells (PMID 23412769)
- SOD2 protein inhibits the reaction [diallyl trisulfide results in increased apoptotic process], in Breast, Cell Line, Tumor (PMID 23412769)
- diallyl trisulfide inhibits the reaction [VEGFA protein results in increased branching involved in blood vessel morphogenesis], in Human Umbilical Vein Endothelial Cells (PMID 28574600)
- diallyl trisulfide results in decreased cell cycle G2/M phase transition, in Prostate, Cell Line, Tumor (PMID 21616139)
- SHC1 protein affects the reaction [diallyl trisulfide results in decreased cell cycle G2/M phase transition], in Prostate, Cell Line, Tumor (PMID 21616139)
- benzyloxycarbonyl-valyl-alanyl-aspartic acid analog inhibits the reaction [[diallyl trisulfide results in increased susceptibility to TNFSF10 protein] which results in increased cell death], in Neuroglia, Cell Line, Tumor (PMID 28571773)
- diallyl trisulfide results in increased cell death, in Prostate, Cell Line, Tumor (PMID 22020565)
- [diallyl trisulfide results in increased susceptibility to TNFSF10 protein] which results in increased cell death, in Neuroglia, Cell Line, Tumor (PMID 28571773)
- SHC1 protein modified form inhibits the reaction [diallyl trisulfide results in increased cell death], in Prostate, Cell Line, Tumor (PMID 22020565)
- TNFRSF10B protein affects the reaction [[diallyl trisulfide results in increased susceptibility to TNFSF10 protein] which results in increased cell death], in Neuroglia, Cell Line, Tumor (PMID 28571773)
- diallyl trisulfide results in decreased cell migration, in Urinary Bladder, Cell Line, Tumor (PMID 24084732)
- diallyl trisulfide results in decreased cell migration, in Breast, Cell Line, Tumor (PMID 23412769)
- SOD1 protein inhibits the reaction [diallyl trisulfide results in decreased cell migration], in Breast, Cell Line, Tumor (PMID 23412769)
- SOD2 protein inhibits the reaction [diallyl trisulfide results in decreased cell migration], in Breast, Cell Line, Tumor (PMID 23412769)
- diallyl trisulfide promotes the reaction [TNFSF10 protein results in decreased cell population proliferation], in Neuroglia, Cell Line, Tumor (PMID 28571773)
- diallyl trisulfide results in decreased cell population proliferation, in Colon, Cell Line, Tumor (PMID 21695758)
- diallyl trisulfide results in decreased cell population proliferation, in Bone and Bones, Cell Line, Tumor (PMID 19550292, 23430952, 24788927)
- diallyl trisulfide results in decreased cell population proliferation, in Pancreas, Cell Line, Tumor (PMID 24415872)
- diallyl trisulfide results in decreased cell population proliferation, in Brain, Cell Line, Tumor (PMID 23754639)
- diallyl trisulfide results in decreased cell population proliferation, in MCF-7 Cells (PMID 23412769)
- diallyl trisulfide results in decreased cell population proliferation, in Breast, Cell Line, Tumor (PMID 23412769, 27566995)
- diallyl trisulfide results in decreased cell population proliferation, in Lung, Cell Line, Tumor (PMID 22595511, 38821455)
- diallyl trisulfide results in decreased cell population proliferation, in U937 Cells (PMID 22578287)
- diallyl trisulfide results in decreased cell population proliferation, in HL-60 Cells (PMID 22578287)
- diallyl trisulfide results in decreased cell population proliferation, in K562 Cells (PMID 22578287)
- diallyl trisulfide results in decreased cell population proliferation, in Blood, Cell Line, Tumor (PMID 22578287)
- diallyl trisulfide results in decreased cell population proliferation, in Prostate, Cell Line, Tumor (PMID 22020565)
- diallyl trisulfide results in decreased cell population proliferation, in Neuroglia, Cell Line, Tumor (PMID 28571773)
- diallyl trisulfide results in decreased cell population proliferation, in A549 Cells (PMID 38821455)
- [diallyl trisulfide results in increased susceptibility to TNFSF10 protein] which results in decreased cell population proliferation, in Neuroglia, Cell Line, Tumor (PMID 28571773)
- NOTCH1 protein affects the reaction [diallyl trisulfide results in decreased cell population proliferation], in Bone and Bones, Cell Line, Tumor (PMID 23430952)
- TNFSF10 protein promotes the reaction [diallyl trisulfide results in decreased cell population proliferation], in Neuroglia, Cell Line, Tumor (PMID 28571773)
- diallyl trisulfide results in decreased cellular metabolic process, in Synovial Membrane, Cell Line, Tumor (PMID 34995734)
- diallyl trisulfide results in decreased cellular metabolic process, in Breast, Cell Line, Tumor (PMID 34848446)
- diallyl trisulfide results in decreased cellular metabolic process, in A549 Cells (PMID 38821455)
- diallyl trisulfide results in decreased cellular metabolic process, in Lung, Cell Line, Tumor (PMID 38821455)
- diallyl trisulfide results in increased cellular response to DNA damage stimulus, in Brain, Cell Line, Tumor (PMID 23754639)
- diallyl trisulfide results in increased cellular response to gamma radiation, in MCF-7 Cells (PMID 19823037)
- diallyl trisulfide results in increased cellular response to gamma radiation, in Breast, Epithelial Cells, Cell Line (PMID 19823037)
- diallyl trisulfide inhibits the reaction [F3 protein results in increased coagulation], in HL-60 Cells (PMID 35022635)
- diallyl trisulfide inhibits the reaction [[Mercuric Chloride co-treated with Tetradecanoylphorbol Acetate] promotes the reaction [F3 protein results in increased coagulation]], in HL-60 Cells (PMID 35022635)
- diallyl trisulfide results in increased cytoplasmic sequestering of NF-kappaB, in Mammary Glands, Human, Cell Line, Tumor (PMID 25927362)
- [diallyl trisulfide affects mitotic cell cycle process] which results in increased G2/M transition of mitotic cell cycle, in Synovial Membrane, Cell Line, Tumor (PMID 34995734)
- [diallyl trisulfide affects mitotic cell cycle process] which results in increased G2/M transition of mitotic cell cycle, in A549 Cells (PMID 38821455)
- [diallyl trisulfide affects mitotic cell cycle process] which results in increased G2/M transition of mitotic cell cycle, in Lung, Cell Line, Tumor (PMID 38821455)
- diallyl trisulfide inhibits the reaction [Glucose results in increased glutathione metabolic process], in Human Umbilical Vein Endothelial Cells (PMID 31115753)
- diallyl trisulfide inhibits the reaction [[Glucose results in increased glutathione metabolic process] which results in decreased abundance of Glutathione], in Human Umbilical Vein Endothelial Cells (PMID 31115753)
- diallyl trisulfide results in decreased histone deacetylase activity, in Brain, Cell Line, Tumor (PMID 23754639)
- diallyl trisulfide results in increased histone H3 acetylation, in Brain, Cell Line, Tumor (PMID 23754639)
- diallyl trisulfide results in increased histone H4 acetylation, in Brain, Cell Line, Tumor (PMID 23754639)
- Acetylcysteine inhibits the reaction [diallyl trisulfide results in decreased homotypic cell-cell adhesion], in A549 Cells (PMID 38821455)
- Acetylcysteine inhibits the reaction [diallyl trisulfide results in decreased homotypic cell-cell adhesion], in Lung, Cell Line, Tumor (PMID 38821455)
- belnacasan inhibits the reaction [diallyl trisulfide results in decreased homotypic cell-cell adhesion], in A549 Cells (PMID 38821455)
- belnacasan inhibits the reaction [diallyl trisulfide results in decreased homotypic cell-cell adhesion], in Lung, Cell Line, Tumor (PMID 38821455)
- diallyl trisulfide results in decreased homotypic cell-cell adhesion, in A549 Cells (PMID 38821455)
- diallyl trisulfide results in decreased homotypic cell-cell adhesion, in Lung, Cell Line, Tumor (PMID 38821455)
- [diallyl trisulfide results in decreased homotypic cell-cell adhesion] which results in decreased expression of PROM1 protein, in A549 Cells (PMID 38821455)
- [diallyl trisulfide results in decreased homotypic cell-cell adhesion] which results in decreased expression of PROM1 protein, in Lung, Cell Line, Tumor (PMID 38821455)
- diallyl trisulfide inhibits the reaction [[Oxygen deficiency co-treated with Oxygen] results in increased lipid oxidation], in Chorionic Villi, Arteries (PMID 28157488)
- diallyl trisulfide inhibits the reaction [[[Oxygen deficiency co-treated with Oxygen] results in increased lipid oxidation] which results in increased abundance of 4-hydroxy-2-nonenal], in Chorionic Villi, Arteries (PMID 28157488)
- diallyl trisulfide inhibits the reaction [propargylglycine results in increased lipid oxidation], in Chorionic Villi, Arteries (PMID 28157488)
- diallyl trisulfide inhibits the reaction [[propargylglycine results in increased lipid oxidation] which results in increased abundance of 4-hydroxy-2-nonenal], in Chorionic Villi, Arteries (PMID 28157488)
- diallyl trisulfide affects MAP kinase activity, in Colon, Cell Line, Tumor (PMID 21695758)
- Acetylcysteine inhibits the reaction [[diallyl trisulfide affects regulation of mitochondrial membrane potential] which results in increased mitochondrial depolarization], in A549 Cells, Mitochondria (PMID 38821455)
- Acetylcysteine inhibits the reaction [[diallyl trisulfide affects regulation of mitochondrial membrane potential] which results in increased mitochondrial depolarization], in Lung, Cell Line, Tumor, Mitochondria (PMID 38821455)
- [diallyl trisulfide affects regulation of mitochondrial membrane potential] which results in increased mitochondrial depolarization, in A549 Cells, Mitochondria (PMID 38821455)
- [diallyl trisulfide affects regulation of mitochondrial membrane potential] which results in increased mitochondrial depolarization, in Lung, Cell Line, Tumor, Mitochondria (PMID 38821455)
- diallyl trisulfide inhibits the reaction [Glucose results in increased mitochondrial fragmentation involved in apoptotic process], in Human Umbilical Vein Endothelial Cells (PMID 31115753)
- DNM1L protein inhibits the reaction [diallyl trisulfide inhibits the reaction [Glucose results in increased mitochondrial fragmentation involved in apoptotic process]], in Human Umbilical Vein Endothelial Cells (PMID 31115753)
- diallyl trisulfide results in decreased mitochondrion organization, in Synovial Membrane, Cell Line, Tumor, Mitochondria (PMID 34995734)
- diallyl trisulfide results in decreased mitotic cell cycle, in Brain, Cell Line, Tumor (PMID 23754639)
- diallyl trisulfide affects mitotic cell cycle process, in Synovial Membrane, Cell Line, Tumor (PMID 34995734)
- diallyl trisulfide affects mitotic cell cycle process, in A549 Cells (PMID 38821455)
- diallyl trisulfide affects mitotic cell cycle process, in Lung, Cell Line, Tumor (PMID 38821455)
- [diallyl trisulfide affects mitotic cell cycle process] which results in decreased mitotic G1 phase, in Synovial Membrane, Cell Line, Tumor (PMID 34995734)
- [diallyl trisulfide affects mitotic cell cycle process] which results in decreased mitotic G1 phase, in A549 Cells (PMID 38821455)
- [diallyl trisulfide affects mitotic cell cycle process] which results in decreased mitotic G1 phase, in Lung, Cell Line, Tumor (PMID 38821455)
- diallyl trisulfide results in increased negative regulation of cell adhesion, in Melanocytes, Cell Line, Tumor (PMID 28741790)
- diallyl trisulfide results in increased negative regulation of cell migration, in Melanocytes, Cell Line, Tumor (PMID 28741790)
- diallyl trisulfide results in increased negative regulation of cell migration, in Mammary Glands, Human, Cell Line, Tumor (PMID 30396169)
- TXN protein promotes the reaction [diallyl trisulfide results in increased negative regulation of cell migration], in Mammary Glands, Human, Cell Line, Tumor (PMID 30396169)
- [diallyl trisulfide co-treated with Oxygen deficiency] results in increased negative regulation of cell population proliferation, in Mammary Glands, Human, Cell Line, Tumor (PMID 28574600)
- diallyl trisulfide results in increased negative regulation of heterotypic cell-cell adhesion, in Mammary Glands, Human, Cell Line, Tumor (PMID 28574600)
- diallyl trisulfide inhibits the reaction [Glucose results in increased negative regulation of mitochondrial membrane potential], in Human Umbilical Vein Endothelial Cells, Mitochondria (PMID 31115753)
- diallyl trisulfide results in decreased negative regulation of mitotic cell cycle, in Bone and Bones, Cell Line, Tumor (PMID 19550292)
- diallyl trisulfide results in increased negative regulation of mitotic cell cycle, in Bone and Bones, Cell Line, Tumor (PMID 23430952)
- diallyl trisulfide results in increased negative regulation of mitotic cell cycle, in Pancreas, Cell Line, Tumor (PMID 24415872)
- diallyl trisulfide results in increased negative regulation of mitotic cell cycle, in Melanocytes, Cell Line, Tumor (PMID 25205294)
- diallyl trisulfide results in increased negative regulation of mitotic cell cycle, in Brain, Cell Line, Tumor (PMID 23754639)
- diallyl trisulfide results in increased negative regulation of mitotic cell cycle, in Prostate, Cell Line, Tumor (PMID 20143254)
- diallyl trisulfide results in increased negative regulation of NAD(P)H oxidase activity, in Mammary Glands, Human, Cell Line, Tumor (PMID 30396169)
- [diallyl trisulfide results in increased negative regulation of NAD(P)H oxidase activity] which results in decreased thioredoxin-disulfide reductase activity, in Mammary Glands, Human, Cell Line, Tumor (PMID 30396169)
- diallyl trisulfide results in increased negative regulation of NF-kappaB transcription factor activity, in Mammary Glands, Human, Cell Line, Tumor (PMID 25927362)
- diallyl trisulfide results in increased negative regulation of protein import into nucleus, in Mammary Glands, Human, Cell Line, Tumor (PMID 30396169)
- [diallyl trisulfide results in increased negative regulation of protein import into nucleus] which affects the localization of TXN protein, in Mammary Glands, Human, Cell Line, Tumor (PMID 30396169)
- diallyl trisulfide inhibits the reaction [Glucose results in increased negative regulation of protein serine/threonine kinase activity], in Human Umbilical Vein Endothelial Cells (PMID 31115753)
- diallyl trisulfide results in increased negative regulation of stem cell population maintenance, in Thyroid Gland, Cell Line, Tumor (PMID 33751676)
- diallyl trisulfide inhibits the reaction [Glucose results in increased negative regulation of superoxide dismutase activity], in Human Umbilical Vein Endothelial Cells (PMID 31115753)
- belnacasan inhibits the reaction [diallyl trisulfide affects plasma membrane organization], in A549 Cells (PMID 38821455)
- belnacasan inhibits the reaction [diallyl trisulfide affects plasma membrane organization], in Lung, Cell Line, Tumor (PMID 38821455)
- diallyl trisulfide affects plasma membrane organization, in A549 Cells (PMID 38821455)
- diallyl trisulfide affects plasma membrane organization, in Lung, Cell Line, Tumor (PMID 38821455)
- diallyl trisulfide results in increased positive regulation of actin cytoskeleton reorganization, in Melanocytes, Cell Line, Tumor (PMID 28741790)
- [diallyl trisulfide results in increased positive regulation of actin cytoskeleton reorganization] which results in decreased regulation of stress fiber assembly, in Melanocytes, Cell Line, Tumor (PMID 28741790)
- diallyl trisulfide inhibits the reaction [Glucose results in increased positive regulation of apoptotic process], in Human Umbilical Vein Endothelial Cells (PMID 31115753)
- diallyl trisulfide results in increased positive regulation of apoptotic process, in Melanocytes, Cell Line, Tumor (PMID 25205294)
- DNM1L protein inhibits the reaction [diallyl trisulfide inhibits the reaction [Glucose results in increased positive regulation of apoptotic process]], in Human Umbilical Vein Endothelial Cells (PMID 31115753)
- diallyl trisulfide inhibits the reaction [Tobacco Smoke Pollution results in increased positive regulation of canonical Wnt signaling pathway], in Respiratory Mucosa, Cell Line, Transformed, Neoplastic Stem Cells (PMID 29626521)
- diallyl trisulfide inhibits the reaction [Oxygen deficiency results in increased positive regulation of cell migration], in Mammary Glands, Human, Cell Line, Tumor (PMID 28574600)
- diallyl trisulfide inhibits the reaction [VEGFA protein results in increased positive regulation of cell migration], in Human Umbilical Vein Endothelial Cells (PMID 28574600)
- diallyl trisulfide promotes the reaction [U 0126 results in decreased positive regulation of cell migration], in Mammary Glands, Human, Cell Line, Tumor (PMID 25927362)
- diallyl trisulfide results in decreased positive regulation of cell migration, in Mammary Glands, Human, Cell Line, Tumor (PMID 25927362)
- U 0126 promotes the reaction [diallyl trisulfide results in decreased positive regulation of cell migration], in Mammary Glands, Human, Cell Line, Tumor (PMID 25927362)
- diallyl trisulfide results in decreased positive regulation of cell population proliferation, in Mammary Glands, Human, Cell Line, Tumor (PMID 25927362)
- diallyl trisulfide results in decreased positive regulation of cell population proliferation, in Melanocytes, Cell Line, Tumor (PMID 25205294)
- diallyl trisulfide results in decreased positive regulation of ERK1 and ERK2 cascade, in Melanocytes, Cell Line, Tumor (PMID 25205294)
- diallyl trisulfide inhibits the reaction [Oxygen deficiency results in increased positive regulation of heterotypic cell-cell adhesion], in Mammary Glands, Human, Cell Line, Tumor (PMID 28574600)
- diallyl trisulfide results in increased positive regulation of hydrogen sulfide biosynthetic process, in Thyroid Gland, Cell Line, Tumor (PMID 33751676)
- Iodoacetamide inhibits the reaction [diallyl trisulfide results in increased positive regulation of hydrogen sulfide biosynthetic process], in Thyroid Gland, Cell Line, Tumor (PMID 33751676)
- diallyl trisulfide inhibits the reaction [Oxygen deficiency results in increased positive regulation of hypoxia-inducible factor-1alpha signaling pathway], in Mammary Glands, Human, Cell Line, Tumor (PMID 28574600)
- diallyl trisulfide results in decreased positive regulation of NF-kappaB transcription factor activity, in Melanocytes, Cell Line, Tumor (PMID 25205294)
- diallyl trisulfide inhibits the reaction [Glucose results in increased positive regulation of reactive oxygen species biosynthetic process], in Human Umbilical Vein Endothelial Cells, Cytoplasm (PMID 31115753)
- diallyl trisulfide inhibits the reaction [Glucose results in increased positive regulation of reactive oxygen species biosynthetic process], in Human Umbilical Vein Endothelial Cells, Mitochondria (PMID 31115753)
- DNM1L protein inhibits the reaction [diallyl trisulfide inhibits the reaction [Glucose results in increased positive regulation of reactive oxygen species biosynthetic process]], in Human Umbilical Vein Endothelial Cells, Cytoplasm (PMID 31115753)
- DNM1L protein inhibits the reaction [diallyl trisulfide inhibits the reaction [Glucose results in increased positive regulation of reactive oxygen species biosynthetic process]], in Human Umbilical Vein Endothelial Cells, Mitochondria (PMID 31115753)
- diallyl trisulfide inhibits the reaction [Glucose results in increased positive regulation of release of cytochrome c from mitochondria], in Human Umbilical Vein Endothelial Cells (PMID 31115753)
- diallyl trisulfide results in increased pyroptosis, in A549 Cells (PMID 38821455)
- diallyl trisulfide results in increased pyroptosis, in Lung, Cell Line, Tumor (PMID 38821455)
- Acetylcysteine inhibits the reaction [diallyl trisulfide results in increased reactive oxygen species biosynthetic process], in U937 Cells (PMID 22578287)
- Acetylcysteine inhibits the reaction [diallyl trisulfide results in increased reactive oxygen species biosynthetic process], in Neuroglia, Cell Line, Tumor (PMID 28571773)
- diallyl trisulfide results in increased reactive oxygen species biosynthetic process, in MCF-7 Cells (PMID 23412769)
- diallyl trisulfide results in increased reactive oxygen species biosynthetic process, in Breast, Cell Line, Tumor (PMID 23412769)
- diallyl trisulfide results in increased reactive oxygen species biosynthetic process, in U937 Cells (PMID 22578287)
- diallyl trisulfide results in increased reactive oxygen species biosynthetic process, in Prostate, Cell Line, Tumor (PMID 21616139, 22020565)
- diallyl trisulfide results in increased reactive oxygen species biosynthetic process, in Neuroglia, Cell Line, Tumor (PMID 28571773)
- SHC1 protein affects the reaction [diallyl trisulfide results in increased reactive oxygen species biosynthetic process], in Prostate, Cell Line, Tumor (PMID 21616139)
- SHC1 protein modified form inhibits the reaction [diallyl trisulfide results in increased reactive oxygen species biosynthetic process], in Prostate, Cell Line, Tumor (PMID 22020565)
- SOD1 protein inhibits the reaction [diallyl trisulfide results in increased reactive oxygen species biosynthetic process], in MCF-7 Cells (PMID 23412769)
- SOD1 protein inhibits the reaction [diallyl trisulfide results in increased reactive oxygen species biosynthetic process], in Breast, Cell Line, Tumor (PMID 23412769)
- SOD2 protein inhibits the reaction [diallyl trisulfide results in increased reactive oxygen species biosynthetic process], in MCF-7 Cells (PMID 23412769)
- SOD2 protein inhibits the reaction [diallyl trisulfide results in increased reactive oxygen species biosynthetic process], in Breast, Cell Line, Tumor (PMID 23412769)
- Acetylcysteine inhibits the reaction [diallyl trisulfide results in increased reactive oxygen species metabolic process], in Stomach, Cell Line, Tumor (PMID 24489685)
- Acetylcysteine inhibits the reaction [[diallyl trisulfide results in increased reactive oxygen species metabolic process] which results in increased abundance of Reactive Oxygen Species], in A549 Cells (PMID 38821455)
- Acetylcysteine inhibits the reaction [[diallyl trisulfide results in increased reactive oxygen species metabolic process] which results in increased abundance of Reactive Oxygen Species], in Lung, Cell Line, Tumor (PMID 38821455)
- diallyl trisulfide affects reactive oxygen species metabolic process, in Synovial Membrane, Cell Line, Tumor, Intracellular Space (PMID 34995734)
- [diallyl trisulfide affects reactive oxygen species metabolic process] which results in increased abundance of Reactive Oxygen Species, in Synovial Membrane, Cell Line, Tumor, Intracellular Space (PMID 34995734)
- diallyl trisulfide results in increased reactive oxygen species metabolic process, in Stomach, Cell Line, Tumor (PMID 24489685)
- diallyl trisulfide results in increased reactive oxygen species metabolic process, in A549 Cells (PMID 38821455)
- diallyl trisulfide results in increased reactive oxygen species metabolic process, in Lung, Cell Line, Tumor (PMID 38821455)
- [diallyl trisulfide results in increased reactive oxygen species metabolic process] which results in increased abundance of Reactive Oxygen Species, in A549 Cells (PMID 38821455)
- [diallyl trisulfide results in increased reactive oxygen species metabolic process] which results in increased abundance of Reactive Oxygen Species, in Lung, Cell Line, Tumor (PMID 38821455)
- diallyl trisulfide affects regulation of mitochondrial membrane potential, in U937 Cells (PMID 22578287)
- diallyl trisulfide affects regulation of mitochondrial membrane potential, in A549 Cells, Mitochondria (PMID 38821455)
- diallyl trisulfide affects regulation of mitochondrial membrane potential, in Lung, Cell Line, Tumor, Mitochondria (PMID 38821455)
- diallyl trisulfide results in increased release of cytochrome c from mitochondria, in Skin, Cell Line, Tumor (PMID 20055834)
- 2-(2-amino-3-methoxyphenyl)-4H-1-benzopyran-4-one inhibits the reaction [diallyl trisulfide results in increased vasculogenesis], in Endothelial Cells, Stem Cells (PMID 23663050)
- 3-(4-methylphenylsulfonyl)-2-propenenitrile inhibits the reaction [diallyl trisulfide results in increased vasculogenesis], in Endothelial Cells, Stem Cells (PMID 23663050)
- diallyl trisulfide results in increased vasculogenesis, in Endothelial Cells, Stem Cells (PMID 23663050)
- Wortmannin inhibits the reaction [diallyl trisulfide results in increased vasculogenesis], in Endothelial Cells, Stem Cells (PMID 23663050)
- diallyl trisulfide results in decreased wound healing, in Bone and Bones, Cell Line, Tumor (PMID 23430952)
- diallyl trisulfide inhibits the reaction [TNF protein results in increased wound healing, spreading of cells], in Breast, Cell Line, Tumor (PMID 34848446)
- diallyl trisulfide results in decreased wound healing, spreading of cells, in Breast, Cell Line, Tumor (PMID 27566995, 34848446)
- diallyl trisulfide results in decreased wound healing, spreading of cells, in MCF-7 Cells (PMID 27566995)
- LDHA protein inhibits the reaction [diallyl trisulfide results in decreased wound healing, spreading of cells], in Breast, Cell Line, Tumor (PMID 27566995)
- LDHA protein inhibits the reaction [diallyl trisulfide results in decreased wound healing, spreading of cells], in MCF-7 Cells (PMID 27566995)
